L-histidine biosynthesis in Lactiplantibacillus plantarum (strain ATCC BAA-793 / NCIMB 8826 / WCFS1) (Lactobacillus plantarum)

Class: Amino-acid biosynthesis

Sub-pathway: L-histidine from 5-phospho-alpha-D-ribose 1-diphosphate
Step 1 of 9: ATP phosphoribosyltransferase, gene hisG (lp_2560), UniProt Q88UD9, EC 2.4.2.17
  1-(5-phospho-beta-D-ribosyl)-ATP + diphosphate = 5-phospho-alpha-D-ribose 1-diphosphate + ATP [RHEA:18473]
  Location: Cytoplasm
  Evidence for the pathway: by sequence model
Step 1 of 9: ATP phosphoribosyltransferase regulatory subunit, gene hisZ (lp_2561), UniProt Q88UD8
  Location: Cytoplasm
  Function: Required for the first step of histidine biosynthesis. May allow the feedback regulation of ATP phosphoribosyltransferase activity by histidine.
  Evidence for the pathway: by sequence model
Step 2 of 9: Phosphoribosyl-ATP pyrophosphatase, gene hisE (lp_2552), UniProt Q88UE5, EC 3.6.1.31
  1-(5-phospho-beta-D-ribosyl)-ATP + H2O = 1-(5-phospho-beta-D-ribosyl)-5'-AMP + diphosphate + H(+) [RHEA:22828]
  Location: Cytoplasm
  Evidence for the pathway: by sequence model
Step 3 of 9: Phosphoribosyl-AMP cyclohydrolase, gene hisI (lp_2553), UniProt Q88UE4, EC 3.5.4.19
  1-(5-phospho-beta-D-ribosyl)-5'-AMP + H2O = 1-(5-phospho-beta-D-ribosyl)-5-[(5-phospho-beta-D-ribosylamino)methylideneamino]imidazole-4-carboxamide [RHEA:20049]
  Cofactors: Mg(2+), Zn(2+)
  Location: Cytoplasm
  Evidence for the pathway: by sequence model
Step 4 of 9: 1-(5-phosphoribosyl)-5-[(5-phosphoribosylamino)methylideneamino] imidazole-4-carboxamide isomerase, gene hisA (lp_2556), UniProt Q88UE2, EC 5.3.1.16
  1-(5-phospho-beta-D-ribosyl)-5-[(5-phospho-beta-D-ribosylamino)methylideneamino]imidazole-4-carboxamide = 5-[(5-phospho-1-deoxy-D-ribulos-1-ylimino)methylamino]-1-(5-phospho-beta-D-ribosyl)imidazole-4-carboxamide [RHEA:15469]
  Location: Cytoplasm
  Evidence for the pathway: by sequence model
Step 5 of 9: Imidazole glycerol phosphate synthase subunit HisF, gene hisF (lp_2554), UniProt Q88UE3, EC 4.3.2.10
  5-[(5-phospho-1-deoxy-D-ribulos-1-ylimino)methylamino]-1-(5-phospho-beta-D-ribosyl)imidazole-4-carboxamide + L-glutamine = D-erythro-1-(imidazol-4-yl)glycerol 3-phosphate + 5-amino-1-(5-phospho-beta-D-ribosyl)imidazole-4-carboxamide + L-glutamate + H(+) [RHEA:24793]
  Location: Cytoplasm
  Function: IGPS catalyzes the conversion of PRFAR and glutamine to IGP, AICAR and glutamate. The HisF subunit catalyzes the cyclization activity that produces IGP and AICAR from PRFAR using the ammonia provided by the HisH subunit.
  Evidence for the pathway: by sequence model
Step 5 of 9: Imidazole glycerol phosphate synthase subunit HisH, gene hisH (lp_2557), UniProt Q88UE1, EC 4.3.2.10, 3.5.1.2
  5-[(5-phospho-1-deoxy-D-ribulos-1-ylimino)methylamino]-1-(5-phospho-beta-D-ribosyl)imidazole-4-carboxamide + L-glutamine = D-erythro-1-(imidazol-4-yl)glycerol 3-phosphate + 5-amino-1-(5-phospho-beta-D-ribosyl)imidazole-4-carboxamide + L-glutamate + H(+) [RHEA:24793]
  L-glutamine + H2O = L-glutamate + NH4(+) [RHEA:15889]
  Location: Cytoplasm
  Function: IGPS catalyzes the conversion of PRFAR and glutamine to IGP, AICAR and glutamate. The HisH subunit catalyzes the hydrolysis of glutamine to glutamate and ammonia as part of the synthesis of IGP and AICAR. The resulting ammonia molecule is channeled to the active site of HisF.
  Evidence for the pathway: by sequence model
Step 6 of 9: Imidazoleglycerol-phosphate dehydratase, gene hisB (lp_2558), UniProt Q88UE0, EC 4.2.1.19
  D-erythro-1-(imidazol-4-yl)glycerol 3-phosphate = 3-(imidazol-4-yl)-2-oxopropyl phosphate + H2O [RHEA:11040]
  Location: Cytoplasm
  Evidence for the pathway: by sequence model
Step 7 of 9: Histidinol-phosphate aminotransferase, gene hisC (lp_2551), UniProt Q88UE6, EC 2.6.1.9
  L-histidinol phosphate + 2-oxoglutarate = 3-(imidazol-4-yl)-2-oxopropyl phosphate + L-glutamate [RHEA:23744]
  Cofactors: pyridoxal 5'-phosphate
  Evidence for the pathway: by sequence model
Step 9 of 9: Histidinol dehydrogenase, gene hisD (lp_2559), UniProt P59399, EC 1.1.1.23
  L-histidinol + 2 NAD(+) + H2O = L-histidine + 2 NADH + 3 H(+) [RHEA:20641]
  Cofactors: Zn(2+)
  Evidence for the pathway: by sequence model
